MNXR205509: reaction in the MetaNetX namespace

Reaction: 8 NADH + 9 acetyl-CoA + 7 FADH2 + 26 H(+) = 7 FAD + (7Z)-octadec-7-enoyl-CoA + 8 CoA + 8 NAD(+) + 8 H2O
Mass and charge balanced.
Compounds:
- NADH (MNXM10; chebi:57945), C21H27N7O14P2, charge -2, SMILES NC(=O)C1=CN([C@@H]2O[C@H](COP(=O)([O-])OP(=O)([O-])OC[C@H]3O[C@@H](N4C=NC5=C4N=CN=C5N)[C@H](O)[C@@H]3O)[C@@H](O)[C@H]2O)C=CC1
- acetyl-CoA (MNXM1104266; chebi:57288), C23H34N7O17P3S, charge -4, SMILES CC(=O)SCCNC(=O)CCNC(=O)[C@H](O)C(C)(C)COP(=O)([O-])OP(=O)([O-])OC[C@H]1O[C@@H](N2C=NC3=C2N=CN=C3N)[C@H](O)[C@@H]1OP(=O)([O-])[O-]
- FADH2 (MNXM1105762; chebi:58307), C27H33N9O15P2, charge -2, SMILES CC1=CC2=C(C=C1C)N(C[C@H](O)[C@H](O)[C@H](O)COP(=O)([O-])OP(=O)([O-])OC[C@H]1O[C@@H](N3C=NC4=C3N=CN=C4N)[C@H](O)[C@@H]1O)C1=C(N2)C(=O)NC(=O)N1
- H(+) (MNXM1; mnx:PROTON), H, charge 1, SMILES [H+]
- FAD (MNXM1364149; chebi:57692), C27H33N9O15P2, charge 0, SMILES CC1=CC2=C(C=C1C)N(C[C@H](O)[C@H](O)[C@H](O)COP(=O)(O)OP(=O)(O)OC[C@H]1O[C@@H](N3C=NC4=C3N=CN=C4N)[C@H](O)[C@@H]1O)C1=NC(=O)NC(=O)C1=N2
- (7Z)-octadec-7-enoyl-CoA (MNXM1554406; hmdb:HMDB0301311), C39H68N7O17P3S, charge 0, SMILES CCCCCCCCCCC=CCCCCCC(=O)SCCNC(=O)CCNC(=O)C(O)C(C)(C)COP(=O)(O)OP(=O)(O)OCC1OC(N2C=NC3=C(N)N=CN=C32)C(O)C1OP(=O)(O)O
- CoA (MNXM727276; chebi:57287), C21H32N7O16P3S, charge -4, SMILES CC(C)(COP(=O)([O-])OP(=O)([O-])OC[C@H]1O[C@@H](N2C=NC3=C2N=CN=C3N)[C@H](O)[C@@H]1OP(=O)([O-])[O-])[C@@H](O)C(=O)NCCC(=O)NCCS
- NAD(+) (MNXM8; chebi:57540), C21H26N7O14P2, charge -1, SMILES NC(=O)C1=CC=C[N+]([C@@H]2O[C@H](COP(=O)([O-])OP(=O)([O-])OC[C@H]3O[C@@H](N4C=NC5=C4N=CN=C5N)[C@H](O)[C@@H]3O)[C@@H](O)[C@H]2O)=C1
- H2O (WATER; mnx:WATER), H2O, charge 0, SMILES [H]O[H]

The same reaction in each source database:
- VMH HMR_3408: 8 Water + 8 Nicotinamide adenine dinucleotide + 8 Coenzyme A + 7 Flavin adenine dinucleotide oxidized + 7Z-Octadecenoyl Coenzyme A => 8 h + 8 Nicotinamide adenine dinucleotide - reduced + 9 Acetyl-CoA + 7 Flavin adenine dinucleotide reduced
